1,4-dihydroxy-2-naphthoate biosynthesis in Desulfitobacterium hafniense (strain DSM 10664 / DCB-2)

Class: Quinol/quinone metabolism

Sub-pathway: 1,4-dihydroxy-2-naphthoate from chorismate
Step 2 of 7: 2-succinyl-5-enolpyruvyl-6-hydroxy-3-cyclohexene-1-carboxylate synthase, gene menD (Dhaf_0470), UniProt B8FTY8, EC 2.2.1.9
  isochorismate + 2-oxoglutarate + H(+) = 5-enolpyruvoyl-6-hydroxy-2-succinyl-cyclohex-3-ene-1-carboxylate + CO2 [RHEA:25593]
  Cofactors: Mg(2+), Mn(2+), thiamine diphosphate
  Function: Catalyzes the thiamine diphosphate-dependent decarboxylation of 2-oxoglutarate and the subsequent addition of the resulting succinic semialdehyde-thiamine pyrophosphate anion to isochorismate to yield 2-succinyl-5-enolpyruvyl-6-hydroxy-3-cyclohexene-1-carboxylate (SEPHCHC).
  Evidence for the pathway: by sequence model
